Linoleic Acid
Salmo salar, Comparative Toxicogenomics Database, MeSH D019787

Effects on cell and tissue processes:
- [Glyphosate results in decreased regulation of cellular metabolic process] which results in increased abundance of Linoleic Acid, in Hepatocytes (PMID 35429611)
- [Arachidonic Acid affects unsaturated fatty acid biosynthetic process] which results in decreased abundance of Linoleic Acid, in Hepatocytes (PMID 31536758)
- [[Chlorpyrifos co-treated with Arachidonic Acid] affects unsaturated fatty acid biosynthetic process] which results in decreased abundance of Linoleic Acid, in Hepatocytes (PMID 31536758)
- [[Chlorpyrifos co-treated with Eicosapentaenoic Acid] affects unsaturated fatty acid biosynthetic process] which results in decreased abundance of Linoleic Acid, in Hepatocytes (PMID 31536758)
- [[Chlorpyrifos co-treated with Eicosapentaenoic Acid co-treated with Arachidonic Acid] affects unsaturated fatty acid biosynthetic process] which results in decreased abundance of Linoleic Acid, in Hepatocytes (PMID 31536758)
